# SCF-Ufo1 ubiquitin ligase complex
Organism: Saccharomyces cerevisiae S288C
Complex Portal accession: CPX-3243
Assembly: Heteropentamer

SCF-Ufo1 is a member of the SCF (Skp1-Cullin-F-box) E3 ubiquitin ligase family, in which the F-box protein, Ufo1, forms the substrate recognition subunit. The complex is required for the degradation of HO and Gal80, thereby involved in mating type switching and regulation of galactose metabolism. The complex may form a homodimer.

Gene Ontology: SCF ubiquitin ligase complex (GO:0019005); ubiquitin-dependent protein catabolic process (GO:0006511); ubiquitin protein ligase activity (GO:0061630)

Components:
1. CDC34 (Ubiquitin-conjugating enzyme E2-34 kDa, UniProt P14682), 1 copy
2. SKP1 (Suppressor of kinetochore protein 1, UniProt P52286), 1 copy
3. UFO1 (Ubiquitin ligase complex F-box protein UFO1, UniProt Q04511), 1 copy
4. HRT1 (RING-box protein HRT1, UniProt Q08273), 1 copy
5. CDC53 (Cell division control protein 53, UniProt Q12018), 1 copy

EC: 6.3.2.19
Evidence: biological system reconstruction evidence based on inference from background scientific knowledge used in manual assertion (ECO:0005547)
References: PMID 15571813, PMID 15688063, PMID 14747994, PMID 22815701